Pathway figure: Systematic drug perturbations on cancer cells reveal diverse exit paths from proliferative state
Paper: Systematic drug perturbations on cancer cells reveal diverse exit paths from proliferative state. Joseph X. Zhou, et al. Oncotarget. 2016 Feb 16;7(7):7415-7425. PMC4884928, F5
Text mining of the figure suggests these Homo sapiens genes: IL6, STAT2, STAT1, CSNK2B, STAT3, BCL2L1, IRF9, CYCS, IRF7, IFITM3, ISG15, EIF2AK2, CASP9, HIF1A

Caption: We inferred a core gene circuit from the CAP-Net analysis. The immune response is down-regulated through Interferon pathway and Jak-STAT1 pathway. The proliferation pathway is down-regulated through growth factors EGF, Cytokines CSF1, and Chemokines IL6/IL8 through Jak-STAT3 pathway. The apoptosis pathway is activated through BCL2L1. Angiogenesis pathway is down-regulated through VEFGA.
